sug (ZFIN:ZDB-GENE-070117-2414)
Organism: Danio rerio
Type: Gene Ontology causal activity model

Annotated activities:
- ZDB-GENE-070117-2414 acts causally upstream of or within heart morphogenesis [mutant phenotype: PMID 9007249]